# cephaeline 6'-O-methyltransferase
EC 2.1.1.396
Also called: IpeOMT1; CiOMT1

[Reactions in KEGG]
  Cephaeline + S-Adenosyl-L-methionine <=> Emetine + S-Adenosyl-L-homocysteine (R11686)

[Pathways]
  Isoquinoline alkaloid biosynthesis (map00950)

[Orthologs]
  7'-O-demethylcephaeline/cephaeline O-methyltransferase (OMT, K22091)
